Reaction: NAD+ + (1S,3R,4S)-3,4-Dihydroxycyclohexane-1-carboxylate <-> NADH + H+ + (1S,4S)-4-Hydroxy-3-oxocyclohexane-1-carboxylate (SABIO-RK)